A mathematical model


Rules and equations
- alpO15 = alphaO2 * O15mole * 0.001
- alpO16 = alphaO2 * O16mole * 0.001
- alpO2 = alpO16 + alpO15
- O2capRBC = O2capHb * Hct * HbRBC * 2.22222
- Dissol = (Wrbc * Hct + Wplasma * (1 - Hct)) * alpO2 * (pO16 + pO15)
- DissolO15 = (Wrbc * Hct + Wplasma * (1 - Hct)) * alpO2 * pO15
- DissolO16 = (Wrbc * Hct + Wplasma * (1 - Hct)) * alpO2 * pO16
- SHbO2 = ((pO16 + pO15) / p50)^n / (1 + ((pO16 + pO15) / p50)^n)
- SHbO16 = (pO16 / p50)^n / (1 + (pO16 / p50)^n)
- SHbO15 = (pO15 / p50)^n / (1 + (pO15 / p50)^n)
- O16Hb = SHbO16 * O2capRBC
- O15Hb = SHbO15 * O2capRBC
- O2Hb = SHbO2 * O2capRBC
- TotO16 = DissolO16 + O16Hb
- TotO15 = DissolO15 + O15Hb
- TotO2 = Dissol + O2Hb

Parameters
Hct = 0.4; f3; f2; f1; O2capHb = 1.34 ml/g; p50 = 26.8 mmHg; pO16 mmHg; pO15 mmHg; O16mole = 22400 ml/mol; Wplasma = 0.94; alphaO2 = 1.35e-06 mmol/(mmHg*ml); Wrbc = 0.65
O15mole = 400 ml/mol; O2mole = 22800 ml/mol; HbRBC = 0.15 g/ml; n = 2.7

This is HbOTracer_0 (Physiome JSim model).



MODEL NUMBER: 0359 MODEL NAME: HbOTracer SHORT DESCRIPTION: Oxygen and O-15 tracer content of Blood at 37C (time-dependent/transient oxygen flow), Hill model. DETAILED DESCRIPTION: This model shows the summation of Hb-bound and dissolved oxygen in blood as a transiet process. Where the original model used the Hill equation to generate saturation curves as a function of the partial pressure of O2, this model shows the effect on saturation as the oxygen levels in the blood increase and decrease. Furthermore, in this model the effect of an O-15 tracer competing with the O-16 to oxygenate the hemoglobin is considered. The saturation curves are evidence of how increased competition leads to faster saturation. The amount of 0-15 can be varied O15 is a molecule of with radioactive oxygen in the place of the non-radioactive isotope used in PET imaging to measure blood flow. Hematocrit can be varied. The water content of plasma and RBC are average values and will differ from states of over or underhydration, or hypo- or hyper-proteinemia. Other models may be subsituted for the Hill model for HbO saturations. The conditions assumed here are pH 7.4, pCO2 40 mmHg, Temperature 37C, 2,3 DPG at 4.35 mM.
SHORTCOMINGS/GENERAL COMMENTS: Compare saturation curve with the more general formulation of Dash and Bassingthwaighte which accounts for CO2, pH, DPG, and Temperature:
Dash RK and Bassingthwaighte JB. Blood HbO2 and HbCO2 dissociation curves at varied O2, CO2, pH, 2,3-DPG and temperature levels. Ann Biomed Eng 32(12): 1676-1693, 2004.
This model is used in blood-tissue exchange models (convection-diffusion-reaction models as described by:
Dash RK and Bassingthwaighte JB. Simultaneous blood-tissue exchange of oxygen, carbon dioxide, bicarbonate and hydrogen ion. Ann Biomed Eng 34(7): 1129-1148. 2006.
KEY WORDS: hemoglobin, oxygen, carbon dioxide, saturation, Haldane, Bohr, acidity, pH, blood gases, Hill equation, solubility, cooperativity
REFERENCES: Adair GS. The hemoglobin system. VI. The oxygen dissociation curve of hemoglobin. J Biol Chem 63: 529-545, 1925.
Dash RK and Bassingthwaighte JB. Blood HbO2 and HbCO2 dissociation curves at varied O2, CO2, pH, 2,3-DPG and temperature levels. Ann Biomed Eng 32(12): 1676-1693, 2004.
Dash RK and Bassingthwaighte JB. Simultaneous blood-tissue exchange of oxygen, carbon dioxide, bicarbonate and hydrogen ion. Ann Biomed Eng 34(7): 1129-1148. 2006.
Hill AV. The possible effects of the aggregation of the molecules of haemoglobin on its dissociation curves. J Physiol 40: iv-vii, 1910
Hill R: Oxygen dissociation curves of muscle hemoglobin. Proc Roy Soc Lond B 120: 472-480, 1936.
Roughton FJW, Deland EC, Kernohan JC, and Severinghaus JW: Some recent studies of the oxyhemoglobin dissociation curve of human blood under physiological conditions and the fitting of the Adair equation to the standard curve. In: Oxygen Affinity of Hemoglobin and Red Cell Acid Base Status. Proceedings of the Alfred Benzon Symposium IV Held at the Premises of the Royal Danish Academy of Sciences and Letters, Copenhagen 17-22 May, 1971, edited by Rorth M and Astrup P. Copenhagen: Munksgaard, 1972, p. 73-81.
Winslow RM, Swenberg M-L, Berger RL, Shrager RI, Luzzana M, Samaja M,and Rossi-Bernardi L: Oxygen equilibrium curve of normal human blood and its evaluation by Adair's equation. J Biol Chem 252: 2331-2337, 1977.
REVISION HISTORY: Original Author : JBB Date: Feb 2009 Revised for format and description 29dec09 Revised by : BEJ Date: 10/Jun/2010 Revision: 1) Update comments Revised by : JS Date: 17/April/2012 Revision: 1) Change from p02 base to time-base 2) Update comments Revised by : JS Date: 17/April/2012 Revision: 1) Introduce new O-15 species 2) Update comments Revised by BEJ: Date: 26/Feb/14:format , copyright